EC 7.1.1.9: cytochrome-c oxidase (BRENDA) (part 12 of 16)

Subunits (continued):
- trimer (1 * 35000 + 1 * 37000 + 1 * 45000, SDS-PAGE); Cereibacter sphaeroides [Poole 1983, Ludwig 1987, Azzi 1986]
- trimer (1 * 38000, 1 * 57000, 1 * 82000); Pseudomonas aeruginosa [Fujiwara 1992]
- trimer (1 * 41000 + 1 * 35000 + 1 * 26000, SDS-PAGE); Pseudomonas stutzeri [Urbani 2001]
- trimer (1 * 43000 + 1 * 34000 + 1 * 28000, SDS-PAGE, 5% 2-mercaptoethanol); Magnetospirillum magnetotacticum [Tamegai 1994]
- trimer (1 * 45000 + 1 * 28000 + 1 * 23000, SDS-PAGE); Paracoccus denitrificans [Ludwig 1987]
- trimer (1 * 52000 + 1 * 37000 + 1 * 29000, SDS-PAGE); Thermus thermophilus [Hon-nami 1980]
- trimer (1 * 54950 + 1 * 27850 + 1 * 22400, SDS-PAGE); Bacillus sp. PS3 [Baines 1984]
- trimer (1 * 56000 + 1 * 38000 + 1 * 22000, SDS-PAGE, Ferguson plot); Bacillus sp. PS3 [Poole 1983, Ludwig 1987, Fee 1986, Sone 1982]
- trimer (1 * 56000 + 1 * 40000 + 1 * 14000, SDS-PAGE); Cytobacillus firmus [Kitada 1984]
- trimer (1 * 57000 + 1 * 37000 + 1 * 21000, SDS-PAGE); Bacillus subtilis [De Vrij 1983]
- trimer (1 * 57000 + 1 * 37000 + 1 * 22000, SDS-PAGE); Bacillus subtilis, Geobacillus stearothermophilus [Ludwig 1987, De Vrij 1989, De Vrij 1986]
- trimer (1 * 58360 + 1 * 34840 + 1 * 23470, MALDI-TOF mass spectrometry); Pseudomonas stutzeri [Urbani 2001]

Molecular weight:
- 10000 Da (I, II, III, IV, V, VI, VII, 1 * 34000 + 1 * 23000 + 1* 20000 + 1 * 17500 + 1 * 13000 + 1 * 10000 + 1 * 6000, SDS-PAGE); Sphyrna lewini [Wilson 1980]
- 10068 Da (I, II, III, IV, Va, Vb, VIa, VIb, VIc, VIIa, VIIb, VIIc, VIII, 1 * 56993 + 1 * 26049 + 1 * 29918 + 1 * 17153 + 1 * 12436 + 1 * 10670 + 1 * 9419 + 1 * 10068 + 1 * 8480 + 1 * 5441 + 1 * 6244 + 1 * 6350 + 1 * 4962, heart, 13 subunits, nomenclature system of subunits according to Kadenbach et. al, BRENDA reference 396096 (PubMed-ID 6303162), and literature cited therein, other nomenclature systems, amino acid sequences); Bos taurus [Capaldi 1983, Kadenbach 1981, Azzi 1980, Brunori 1987b, Saraste 1990]
- 10670 Da (I, II, III, IV, Va, Vb, VIa, VIb, VIc, VIIa, VIIb, VIIc, VIII, 1 * 56993 + 1 * 26049 + 1 * 29918 + 1 * 17153 + 1 * 12436 + 1 * 10670 + 1 * 9419 + 1 * 10068 + 1 * 8480 + 1 * 5441 + 1 * 6244 + 1 * 6350 + 1 * 4962, heart, 13 subunits, nomenclature system of subunits according to Kadenbach et. al, BRENDA reference 396096 (PubMed-ID 6303162), and literature cited therein, other nomenclature systems, amino acid sequences); Bos taurus [Capaldi 1983, Kadenbach 1981, Azzi 1980, Brunori 1987b, Saraste 1990]
- 11000 Da (x * 55000 + x * 29500 + x * 19000 + x * 13000 + x * 11000 + x * 5700, homolog to eukaryotic subunit III is lost during purification, SDS-PAGE); Dictyostelium discoideum [Bisson 1985]
- 114000 Da (analytical ultracentrifugation); Pseudomonas stutzeri [Urbani 2001]
- 115000 Da; Starkeya novella [Ludwig 1980]
- 115000 Da (sedimentation analysis); Starkeya novella [Ludwig 1987]
- 11600 Da (I, II, III, IV, V, VI, VII, 1 * 35100 + 1 * 23100 + 1* 21300 + 1 * 17900 + 1 * 11600 + 1 * 8750 + 1 * 4600, possibly multiple subunits at position VII, SDS-PAGE); Squalus acanthias [Wilson 1980]
- 116000 Da (gel filtration); Erythrobacter longus [Fukumori 1987]
- 12000 Da (I, II, III, IV, V, VI, VII, 1 * 40000 + 1 * 29000 + 1 * 21000 + 1 * 18000 + 1 * 14000 + 1 * 12000 + 1 * 9000, proposed subunit composition, stoichiometry); Neurospora crassa [Wikström 1981]
- 12200 Da (x * 30500 + x * 25500 + x * 12200 + x * 9500, SDS-PAGE); Rhodopseudomonas palustris [King 1976]
- 12233 Da (x * 12233, MALDI-TOF, x * 12236, calculated); Homo sapiens [Rodriguez-Roldan 2006]
- 12236 Da (x * 12233, MALDI-TOF, x * 12236, calculated); Homo sapiens [Rodriguez-Roldan 2006]
- 12436 Da (I, II, III, IV, Va, Vb, VIa, VIb, VIc, VIIa, VIIb, VIIc, VIII, 1 * 56993 + 1 * 26049 + 1 * 29918 + 1 * 17153 + 1 * 12436 + 1 * 10670 + 1 * 9419 + 1 * 10068 + 1 * 8480 + 1 * 5441 + 1 * 6244 + 1 * 6350 + 1 * 4962, heart, 13 subunits, nomenclature system of subunits according to Kadenbach et. al, BRENDA reference 396096 (PubMed-ID 6303162), and literature cited therein, other nomenclature systems, amino acid sequences); Bos taurus [Capaldi 1983, Kadenbach 1981, Azzi 1980, Brunori 1987b, Saraste 1990]
- 12723 Da (x * 12723, MALDI-TOF, x * 12724, calculated); Arabidopsis thaliana [Rodriguez-Roldan 2006]
- 12724 Da (x * 12723, MALDI-TOF, x * 12724, calculated); Arabidopsis thaliana [Rodriguez-Roldan 2006]
- 13000 Da (I, II, III, IV, V, VI, VII, 1 * 34000 + 1 * 23000 + 1* 20000 + 1 * 17500 + 1 * 13000 + 1 * 10000 + 1 * 6000, SDS-PAGE); Sphyrna lewini [Wilson 1980]
- 13000 Da (x * 55000 + x * 29500 + x * 19000 + x * 13000 + x * 11000 + x * 5700, homolog to eukaryotic subunit III is lost during purification, SDS-PAGE); Dictyostelium discoideum [Bisson 1985]
- 13700 Da (I, II, III, IV, V, VI, VII, 1 * 43600 + 1 * 20100 + 1* 18000 + 1 * 13700 + 1 * 8800 + 1 * 5600 + 1 * 3700, SDS-PAGE); Homo sapiens [Azzi 1980]
- 14000 Da (1 * 56000 + 1 * 40000 + 1 * 14000, SDS-PAGE); Cytobacillus firmus [Kitada 1984]
- 14000 Da (I, II, III, IV, V, VI, VII, 1 * 40000 + 1 * 29000 + 1 * 21000 + 1 * 18000 + 1 * 14000 + 1 * 12000 + 1 * 9000, proposed subunit composition, stoichiometry); Neurospora crassa [Wikström 1981]
- 140000-158000 Da; Sphyrna lewini [Wilson 1980]
- 140000-158000 Da (calculation from heme content); Squalus acanthias [Wilson 1980]
- 162000 Da (calculation from heme content); Ipomoea batatas [Maeshima 1978]
- 165000 Da (gel filtration); Pseudomonas stutzeri [Xie 2014]
- 170000 Da (nondenaturing PAGE); Methylobacillus flagellatus KT [Strom 2004]
- 17074 Da (1 * 60371 + 1 * 17074 + 1 * 5976, calculated from amino acid sequence); Geobacillus thermodenitrificans [Kabashima 2010]
- 17153 Da (I, II, III, IV, Va, Vb, VIa, VIb, VIc, VIIa, VIIb, VIIc, VIII, 1 * 56993 + 1 * 26049 + 1 * 29918 + 1 * 17153 + 1 * 12436 + 1 * 10670 + 1 * 9419 + 1 * 10068 + 1 * 8480 + 1 * 5441 + 1 * 6244 + 1 * 6350 + 1 * 4962, heart, 13 subunits, nomenclature system of subunits according to Kadenbach et. al, BRENDA reference 396096 (PubMed-ID 6303162), and literature cited therein, other nomenclature systems, amino acid sequences); Bos taurus [Capaldi 1983, Kadenbach 1981, Azzi 1980, Brunori 1987b, Saraste 1990]
- 17500 Da (I, II, III, IV, V, VI, VII, 1 * 34000 + 1 * 23000 + 1* 20000 + 1 * 17500 + 1 * 13000 + 1 * 10000 + 1 * 6000, SDS-PAGE); Sphyrna lewini [Wilson 1980]
- 17900 Da (I, II, III, IV, V, VI, VII, 1 * 35100 + 1 * 23100 + 1* 21300 + 1 * 17900 + 1 * 11600 + 1 * 8750 + 1 * 4600, possibly multiple subunits at position VII, SDS-PAGE); Squalus acanthias [Wilson 1980]
- 18000 Da (Cox4, immunoblot analysis); Mus musculus [Jones 2008]
- 18000 Da (I, II, III, IV, V, VI, VII, 1 * 40000 + 1 * 29000 + 1 * 21000 + 1 * 18000 + 1 * 14000 + 1 * 12000 + 1 * 9000, proposed subunit composition, stoichiometry); Neurospora crassa [Wikström 1981]
- 180000-280000 Da (minimal molecular weight, calculated from subunit composition, heme content); eukaryota [Wikström 1979, Nicholls 1974]
- 19000 Da (x * 47000 + x * 31000 + x * 19000, SDS-PAGE); Micrococcus luteus [Artzabatov 1987]
- 19000 Da (x * 55000 + x * 29500 + x * 19000 + x * 13000 + x * 11000 + x * 5700, homolog to eukaryotic subunit III is lost during purification, SDS-PAGE); Dictyostelium discoideum [Bisson 1985]
- 190000 Da (gel filtration); Pseudomonas stutzeri [Urbani 2001]
- 190000-225000 Da (sucrose density gradient centrifugation); Saccharomyces cerevisiae [Mason 1973]
- 20000 Da (I, II, III, IV, V, x * 39000 + x * 33500 + x * 26000 + x * 20000 + x * 5700, probably 2 more small subunits, SDS-PAGE); Ipomoea batatas [Maeshima 1987, Maeshima 1978]
- 200000 Da (gel filtration); Helicobacter pylori [Tsukita 1999]
- 200000 Da (heart, monomeric enzyme, deoxycholate solubilized, hydrodynamic measurements); Bos taurus [Brunori 1987b]
- 20100 Da (I, II, III, IV, V, VI, VII, 1 * 43600 + 1 * 20100 + 1* 18000 + 1 * 13700 + 1 * 8800 + 1 * 5600 + 1 * 3700, SDS-PAGE); Homo sapiens [Azzi 1980]
- 204000 Da (amino acid sequence of 12 subunits + 6000 Da for subunit VIIb); Sus scrofa [Kadenbach 1986]
- 21000 Da (1 * 57000 + 1 * 37000 + 1 * 21000, SDS-PAGE); Bacillus subtilis [De Vrij 1983]
- 21000 Da (I, II, III, IV, V, VI, VII, 1 * 40000 + 1 * 29000 + 1 * 21000 + 1 * 18000 + 1 * 14000 + 1 * 12000 + 1 * 9000, proposed subunit composition, stoichiometry); Neurospora crassa [Wikström 1981]
- 210000 Da (gel filtration); Bos taurus [Shinzawa-Itoh 2019]
- 210000 Da (vertebrate, theoretical value of monomer composed of 12-13 different subunits); Mammalia [Capaldi 1983]
- 22000 Da (1 * 56000 + 1 * 38000 + 1 * 22000, SDS-PAGE, Ferguson plot); Bacillus sp. PS3 [Poole 1983, Ludwig 1987, Fee 1986, Sone 1982]
- 22000 Da (1 * 57000 + 1 * 37000 + 1 * 22000, SDS-PAGE); Bacillus subtilis, Geobacillus stearothermophilus [Ludwig 1987, De Vrij 1989, De Vrij 1986]
- 22400 Da (1 * 54950 + 1 * 27850 + 1 * 22400, SDS-PAGE); Bacillus sp. PS3 [Baines 1984]
- 23000 Da (1 * 23000 + 1 * 32000, SDS-PAGE); Starkeya novella [Ludwig 1987, Ludwig 1980, Yamanaka 1980]
- 23000 Da (1 * 45000 + 1 * 28000 + 1 * 23000, SDS-PAGE); Paracoccus denitrificans [Ludwig 1987]
- 23000 Da (I, II, III, IV, V, VI, VII, 1 * 34000 + 1 * 23000 + 1* 20000 + 1 * 17500 + 1 * 13000 + 1 * 10000 + 1 * 6000, SDS-PAGE); Sphyrna lewini [Wilson 1980]
- 23000 Da (x * 32000 + x * 23000, SDS-PAGE); Starkeya novella [Ludwig 1987, Yamanaka 1980]
- 23100 Da (I, II, III, IV, V, VI, VII, 1 * 35100 + 1 * 23100 + 1* 21300 + 1 * 17900 + 1 * 11600 + 1 * 8750 + 1 * 4600, possibly multiple subunits at position VII, SDS-PAGE); Squalus acanthias [Wilson 1980]
- 23470 Da (1 * 58360 + 1 * 34840 + 1 * 23470, MALDI-TOF mass spectrometry); Pseudomonas stutzeri [Urbani 2001]
- 250000 Da (gel filtration in the presence of N-lauryl sarcosinate); Bacillus sp. PS3 [Sone 1982]
- 25500 Da (x * 30500 + x * 25500 + x * 12200 + x * 9500, SDS-PAGE); Rhodopseudomonas palustris [King 1976]
- 26000 Da (1 * 41000 + 1 * 35000 + 1 * 26000, SDS-PAGE); Pseudomonas stutzeri [Urbani 2001]
- 26000 Da (1 * 58000 + 1 * 26000, 58000 Da band may be composed of 2 subunits of the cb-type oxidase, the 26000 Da subunit may be a heme c bearing diheme or mono-heme of the enzyme, SDS-PAGE); Helicobacter pylori [Tsukita 1999]
- 26000 Da (I, II, III, IV, V, x * 39000 + x * 33500 + x * 26000 + x * 20000 + x * 5700, probably 2 more small subunits, SDS-PAGE); Ipomoea batatas [Maeshima 1987, Maeshima 1978]
- 26049 Da (I, II, III, IV, Va, Vb, VIa, VIb, VIc, VIIa, VIIb, VIIc, VIII, 1 * 56993 + 1 * 26049 + 1 * 29918 + 1 * 17153 + 1 * 12436 + 1 * 10670 + 1 * 9419 + 1 * 10068 + 1 * 8480 + 1 * 5441 + 1 * 6244 + 1 * 6350 + 1 * 4962, heart, 13 subunits, nomenclature system of subunits according to Kadenbach et. al, BRENDA reference 396096 (PubMed-ID 6303162), and literature cited therein, other nomenclature systems, amino acid sequences); Bos taurus [Capaldi 1983, Kadenbach 1981, Azzi 1980, Brunori 1987b, Saraste 1990]
- 27000 Da (1 * 40000 + 1 * 27000, SDS-PAGE); Nitrobacter winogradskyi [Yamanaka 1988]
- 27850 Da (1 * 54950 + 1 * 27850 + 1 * 22400, SDS-PAGE); Bacillus sp. PS3 [Baines 1984]
- 28000 Da (1 * 39000 + 1 * 28000, SDS-PAGE); Nitrosomonas europaea [Numata 1989]
- 28000 Da (1 * 43000 + 1 * 34000 + 1 * 28000, SDS-PAGE, 5% 2-mercaptoethanol); Magnetospirillum magnetotacticum [Tamegai 1994]
- 28000 Da (1 * 45000 + 1 * 28000 + 1 * 23000, SDS-PAGE); Paracoccus denitrificans [Ludwig 1987]
- 28000 Da (1 * 45000 + 1 * 28000, SDS-PAGE); Paracoccus denitrificans [Ludwig 1987]
- 28000 Da (x * 39000 + x * 28000, SDS-PAGE); Nitrosomonas europaea [Numata 1989]
- 29000 Da (1 * 52000 + 1 * 37000 + 1 * 29000, SDS-PAGE); Thermus thermophilus [Hon-nami 1980]
- 29000 Da (I, II, III, IV, V, VI, VII, 1 * 40000 + 1 * 29000 + 1 * 21000 + 1 * 18000 + 1 * 14000 + 1 * 12000 + 1 * 9000, proposed subunit composition, stoichiometry); Neurospora crassa [Wikström 1981]
- 290000-315000 Da (enzyme associated with detergents); Bacillus subtilis [De Vrij 1986]
- 290000-315000 Da (gel filtration, value depending on ionic strength); Bacillus subtilis [De Vrij 1987]
- 29500 Da (x * 55000 + x * 29500 + x * 19000 + x * 13000 + x * 11000 + x * 5700, homolog to eukaryotic subunit III is lost during purification, SDS-PAGE); Dictyostelium discoideum [Bisson 1985]
- 29918 Da (I, II, III, IV, Va, Vb, VIa, VIb, VIc, VIIa, VIIb, VIIc, VIII, 1 * 56993 + 1 * 26049 + 1 * 29918 + 1 * 17153 + 1 * 12436 + 1 * 10670 + 1 * 9419 + 1 * 10068 + 1 * 8480 + 1 * 5441 + 1 * 6244 + 1 * 6350 + 1 * 4962, heart, 13 subunits, nomenclature system of subunits according to Kadenbach et. al, BRENDA reference 396096 (PubMed-ID 6303162), and literature cited therein, other nomenclature systems, amino acid sequences); Bos taurus [Capaldi 1983, Kadenbach 1981, Azzi 1980, Brunori 1987b, Saraste 1990]
- 30000 Da (1 * 30000 + 1 * 50000, SDS-PAGE); Pseudomonas sp. [Fukumori 1985]
- 30000 Da (x * 50000 + x * 30000, SDS-PAGE); Pseudomonas sp. [Fukumori 1985]
- 30500 Da (x * 30500 + x * 25500 + x * 12200 + x * 9500, SDS-PAGE); Rhodopseudomonas palustris [King 1976]
- 31000 Da (1 * 51000 + 1 * 31000, SDS-PAGE, Ferguson plot); Nitrobacter winogradskyi [Ludwig 1987, Yamanaka 1981]
- 31000 Da (x * 47000 + x * 31000 + x * 19000, SDS-PAGE); Micrococcus luteus [Artzabatov 1987]
- 32000 Da (1 * 23000 + 1 * 32000, SDS-PAGE); Starkeya novella [Ludwig 1987, Ludwig 1980, Yamanaka 1980]
- 32000 Da (1 * 54000 + 1 * 32000, SDS-PAGE); Micrococcus luteus [Heinz 1994]
- 32000 Da (1 * 55000 + 1 * 32000, SDS-PAGE); Synechococcus elongatus PCC 7942 = FACHB-805 [Peschek 1989]
- 32000 Da (1 * 55000 + 1 * 32000, SDS-PAGE, immunoblotting); Synechococcus elongatus PCC 7942 = FACHB-805 [Peschek 1989]
- 32000 Da (x * 32000 + x * 23000, SDS-PAGE); Starkeya novella [Ludwig 1987, Yamanaka 1980]
- 33000 Da (1 * 50000 + 1 * 33000, SDS-PAGE); Nitrosomonas europaea [Yamazaki 1985]
- 33000 Da (1 * 55000 + 1 * 33000, SDS-PAGE); Thermus thermophilus [Buse 1989, Fee 1980]
- 33000 Da (1 * 55000 or 71000 + 1 * 33000, SDS-PAGE); Thermus thermophilus [Ludwig 1987, Fee 1986]
- 33500 Da (I, II, III, IV, V, x * 39000 + x * 33500 + x * 26000 + x * 20000 + x * 5700, probably 2 more small subunits, SDS-PAGE); Ipomoea batatas [Maeshima 1987, Maeshima 1978]
- 34000 Da (1 * 43000 + 1 * 34000 + 1 * 28000, SDS-PAGE, 5% 2-mercaptoethanol); Magnetospirillum magnetotacticum [Tamegai 1994]
- 34000 Da (1 * 71000 + 1 * 34000, subunit I shows anomalous behaviour on SDS-PAGE, Ferguson plot); Thermus thermophilus [Hon-nami 1984]
- 34000 Da (I, II, III, IV, V, VI, VII, 1 * 34000 + 1 * 23000 + 1* 20000 + 1 * 17500 + 1 * 13000 + 1 * 10000 + 1 * 6000, SDS-PAGE); Sphyrna lewini [Wilson 1980]
- 34300 Da (1 * 71600 + 1 * 34300, densitometric scan); Bacillus subtilis [Henning 1995]
- 34840 Da (1 * 58360 + 1 * 34840 + 1 * 23470, MALDI-TOF mass spectrometry); Pseudomonas stutzeri [Urbani 2001]
- 35000 Da (1 * 35000 + 1 * 37000 + 1 * 45000, SDS-PAGE); Cereibacter sphaeroides [Poole 1983, Ludwig 1987, Azzi 1986]
- 35000 Da (1 * 41000 + 1 * 35000 + 1 * 26000, SDS-PAGE); Pseudomonas stutzeri [Urbani 2001]
- 35000 Da (Cox1, immunoblot analysis); Mus musculus [Jones 2008]
- 35000 Da (x * 45000 + x * 37000 + x * 35000, SDS-PAGE); Cereibacter sphaeroides [Azzi 1986, Gennis 1982]
- 350000 Da (dimeric form, Triton X-100 solubilized, hydrodynamic measurements); Bos taurus [Brunori 1987b]
- 35100 Da (I, II, III, IV, V, VI, VII, 1 * 35100 + 1 * 23100 + 1* 21300 + 1 * 17900 + 1 * 11600 + 1 * 8750 + 1 * 4600, possibly multiple subunits at position VII, SDS-PAGE); Squalus acanthias [Wilson 1980]
- 36000 Da (1 * 48000-49000 + 1 * 36000, SDS-PAGE, immunoblotting); Trichormus variabilis [Peschek 1988]
- 37000 Da (1 * 35000 + 1 * 37000 + 1 * 45000, SDS-PAGE); Cereibacter sphaeroides [Poole 1983, Ludwig 1987, Azzi 1986]
- 37000 Da (1 * 52000 + 1 * 37000 + 1 * 29000, SDS-PAGE); Thermus thermophilus [Hon-nami 1980]
- 37000 Da (1 * 57000 + 1 * 37000 + 1 * 21000, SDS-PAGE); Bacillus subtilis [De Vrij 1983]
- 37000 Da (1 * 57000 + 1 * 37000 + 1 * 22000, SDS-PAGE); Bacillus subtilis, Geobacillus stearothermophilus [Ludwig 1987, De Vrij 1989, De Vrij 1986]
- 37000 Da (x * 45000 + x * 37000 + x * 35000, SDS-PAGE); Cereibacter sphaeroides [Azzi 1986, Gennis 1982]
- 38000 Da (1 * 38000, 1 * 57000, 1 * 82000); Pseudomonas aeruginosa [Fujiwara 1992]
- 38000 Da (1 * 56000 + 1 * 38000 + 1 * 22000, SDS-PAGE, Ferguson plot); Bacillus sp. PS3 [Poole 1983, Ludwig 1987, Fee 1986, Sone 1982]
- 39000 Da (1 * 39000 + 1 * 28000, SDS-PAGE); Nitrosomonas europaea [Numata 1989]
- 39000 Da (I, II, III, IV, V, x * 39000 + x * 33500 + x * 26000 + x * 20000 + x * 5700, probably 2 more small subunits, SDS-PAGE); Ipomoea batatas [Maeshima 1987, Maeshima 1978]
- 39000 Da (x * 39000 + x * 28000, SDS-PAGE); Nitrosomonas europaea [Numata 1989]
- 40000 Da (1 * 40000 + 1 * 27000, SDS-PAGE); Nitrobacter winogradskyi [Yamanaka 1988]
- 40000 Da (1 * 56000 + 1 * 40000 + 1 * 14000, SDS-PAGE); Cytobacillus firmus [Kitada 1984]
- 40000 Da (I, II, III, IV, V, VI, VII, 1 * 40000 + 1 * 29000 + 1 * 21000 + 1 * 18000 + 1 * 14000 + 1 * 12000 + 1 * 9000, proposed subunit composition, stoichiometry); Neurospora crassa [Wikström 1981]
- 41000 Da (1 * 41000 + 1 * 35000 + 1 * 26000, SDS-PAGE); Pseudomonas stutzeri [Urbani 2001]
- 43000 Da (1 * 43000 + 1 * 34000 + 1 * 28000, SDS-PAGE, 5% 2-mercaptoethanol); Magnetospirillum magnetotacticum [Tamegai 1994]
- 43000 Da (2 * 43000, SDS-PAGE, 0.5% 2-mercaptoethanol); Erythrobacter longus [Fukumori 1987]
- 43600 Da (I, II, III, IV, V, VI, VII, 1 * 43600 + 1 * 20100 + 1* 18000 + 1 * 13700 + 1 * 8800 + 1 * 5600 + 1 * 3700, SDS-PAGE); Homo sapiens [Azzi 1980]
- 45000 Da (1 * 35000 + 1 * 37000 + 1 * 45000, SDS-PAGE); Cereibacter sphaeroides [Poole 1983, Ludwig 1987, Azzi 1986]
- 45000 Da (1 * 45000 + 1 * 28000 + 1 * 23000, SDS-PAGE); Paracoccus denitrificans [Ludwig 1987]
- 45000 Da (1 * 45000 + 1 * 28000, SDS-PAGE); Paracoccus denitrificans [Ludwig 1987]
- 45000 Da (x * 45000 + x * 37000 + x * 35000, SDS-PAGE); Cereibacter sphaeroides [Azzi 1986, Gennis 1982]
- 47000 Da (x * 47000 + x * 31000 + x * 19000, SDS-PAGE); Micrococcus luteus [Artzabatov 1987]
- 50000 Da (1 * 30000 + 1 * 50000, SDS-PAGE); Pseudomonas sp. [Fukumori 1985]
- 50000 Da (1 * 50000 + 1 * 33000, SDS-PAGE); Nitrosomonas europaea [Yamazaki 1985]
- 50000 Da (x * 50000 + x * 30000, SDS-PAGE); Pseudomonas sp. [Fukumori 1985]
- 51000 Da (1 * 51000 + 1 * 31000, SDS-PAGE, Ferguson plot); Nitrobacter winogradskyi [Ludwig 1987, Yamanaka 1981]
- 52000 Da (1 * 52000 + 1 * 37000 + 1 * 29000, SDS-PAGE); Thermus thermophilus [Hon-nami 1980]
- 54000 Da (1 * 54000 + 1 * 32000, SDS-PAGE); Micrococcus luteus [Heinz 1994]
- 5441 Da (I, II, III, IV, Va, Vb, VIa, VIb, VIc, VIIa, VIIb, VIIc, VIII, 1 * 56993 + 1 * 26049 + 1 * 29918 + 1 * 17153 + 1 * 12436 + 1 * 10670 + 1 * 9419 + 1 * 10068 + 1 * 8480 + 1 * 5441 + 1 * 6244 + 1 * 6350 + 1 * 4962, heart, 13 subunits, nomenclature system of subunits according to Kadenbach et. al, BRENDA reference 396096 (PubMed-ID 6303162), and literature cited therein, other nomenclature systems, amino acid sequences); Bos taurus [Capaldi 1983, Kadenbach 1981, Azzi 1980, Brunori 1987b, Saraste 1990]
- 5444 Da (Cox7c, mass spectrometry); Mus musculus [Jones 2008]
- 54950 Da (1 * 54950 + 1 * 27850 + 1 * 22400, SDS-PAGE); Bacillus sp. PS3 [Baines 1984]
- 55000 Da (1 * 55000 + 1 * 32000, SDS-PAGE); Synechococcus elongatus PCC 7942 = FACHB-805 [Peschek 1989]
- 55000 Da (1 * 55000 + 1 * 32000, SDS-PAGE, immunoblotting); Synechococcus elongatus PCC 7942 = FACHB-805 [Peschek 1989]
- 55000 Da (1 * 55000 + 1 * 33000, SDS-PAGE); Thermus thermophilus [Buse 1989, Fee 1980]
- 55000 Da (1 * 55000 or 71000 + 1 * 33000, SDS-PAGE); Thermus thermophilus [Ludwig 1987, Fee 1986]
- 55000 Da (x * 55000 + x * 29500 + x * 19000 + x * 13000 + x * 11000 + x * 5700, homolog to eukaryotic subunit III is lost during purification, SDS-PAGE); Dictyostelium discoideum [Bisson 1985]
- 5600 Da (I, II, III, IV, V, VI, VII, 1 * 43600 + 1 * 20100 + 1* 18000 + 1 * 13700 + 1 * 8800 + 1 * 5600 + 1 * 3700, SDS-PAGE); Homo sapiens [Azzi 1980]
- 56000 Da (1 * 56000 + 1 * 38000 + 1 * 22000, SDS-PAGE, Ferguson plot); Bacillus sp. PS3 [Poole 1983, Ludwig 1987, Fee 1986, Sone 1982]
- 56000 Da (1 * 56000 + 1 * 40000 + 1 * 14000, SDS-PAGE); Cytobacillus firmus [Kitada 1984]
- 56400 Da (sequence analysis); Gobiocypris rarus [Pei 2007]
- 56993 Da (I, II, III, IV, Va, Vb, VIa, VIb, VIc, VIIa, VIIb, VIIc, VIII, 1 * 56993 + 1 * 26049 + 1 * 29918 + 1 * 17153 + 1 * 12436 + 1 * 10670 + 1 * 9419 + 1 * 10068 + 1 * 8480 + 1 * 5441 + 1 * 6244 + 1 * 6350 + 1 * 4962, heart, 13 subunits, nomenclature system of subunits according to Kadenbach et. al, BRENDA reference 396096 (PubMed-ID 6303162), and literature cited therein, other nomenclature systems, amino acid sequences); Bos taurus [Capaldi 1983, Kadenbach 1981, Azzi 1980, Brunori 1987b, Saraste 1990]
- 5700 Da (I, II, III, IV, V, x * 39000 + x * 33500 + x * 26000 + x * 20000 + x * 5700, probably 2 more small subunits, SDS-PAGE); Ipomoea batatas [Maeshima 1987, Maeshima 1978]
- 5700 Da (x * 55000 + x * 29500 + x * 19000 + x * 13000 + x * 11000 + x * 5700, homolog to eukaryotic subunit III is lost during purification, SDS-PAGE); Dictyostelium discoideum [Bisson 1985]
- 57000 Da (1 * 38000, 1 * 57000, 1 * 82000); Pseudomonas aeruginosa [Fujiwara 1992]
- 57000 Da (1 * 57000 + 1 * 37000 + 1 * 21000, SDS-PAGE); Bacillus subtilis [De Vrij 1983]
- 57000 Da (1 * 57000 + 1 * 37000 + 1 * 22000, SDS-PAGE); Bacillus subtilis, Geobacillus stearothermophilus [Ludwig 1987, De Vrij 1989, De Vrij 1986]
- 58000 Da (1 * 58000 + 1 * 26000, 58000 Da band may be composed of 2 subunits of the cb-type oxidase, the 26000 Da subunit may be a heme c bearing diheme or mono-heme of the enzyme, SDS-PAGE); Helicobacter pylori [Tsukita 1999]
- 58360 Da (1 * 58360 + 1 * 34840 + 1 * 23470, MALDI-TOF mass spectrometry); Pseudomonas stutzeri [Urbani 2001]
- 5976 Da (1 * 60371 + 1 * 17074 + 1 * 5976, calculated from amino acid sequence); Geobacillus thermodenitrificans [Kabashima 2010]
- 6000 Da (I, II, III, IV, V, VI, VII, 1 * 34000 + 1 * 23000 + 1* 20000 + 1 * 17500 + 1 * 13000 + 1 * 10000 + 1 * 6000, SDS-PAGE); Sphyrna lewini [Wilson 1980]
- 60371 Da (1 * 60371 + 1 * 17074 + 1 * 5976, calculated from amino acid sequence); Geobacillus thermodenitrificans [Kabashima 2010]
- 6244 Da (I, II, III, IV, Va, Vb, VIa, VIb, VIc, VIIa, VIIb, VIIc, VIII, 1 * 56993 + 1 * 26049 + 1 * 29918 + 1 * 17153 + 1 * 12436 + 1 * 10670 + 1 * 9419 + 1 * 10068 + 1 * 8480 + 1 * 5441 + 1 * 6244 + 1 * 6350 + 1 * 4962, heart, 13 subunits, nomenclature system of subunits according to Kadenbach et. al, BRENDA reference 396096 (PubMed-ID 6303162), and literature cited therein, other nomenclature systems, amino acid sequences); Bos taurus [Capaldi 1983, Kadenbach 1981, Azzi 1980, Brunori 1987b, Saraste 1990]
- 6350 Da (I, II, III, IV, Va, Vb, VIa, VIb, VIc, VIIa, VIIb, VIIc, VIII, 1 * 56993 + 1 * 26049 + 1 * 29918 + 1 * 17153 + 1 * 12436 + 1 * 10670 + 1 * 9419 + 1 * 10068 + 1 * 8480 + 1 * 5441 + 1 * 6244 + 1 * 6350 + 1 * 4962, heart, 13 subunits, nomenclature system of subunits according to Kadenbach et. al, BRENDA reference 396096 (PubMed-ID 6303162), and literature cited therein, other nomenclature systems, amino acid sequences); Bos taurus [Capaldi 1983, Kadenbach 1981, Azzi 1980, Brunori 1987b, Saraste 1990]
- 65000 Da (1 * 65000, b heme); Rhodobacter capsulatus [Ludwig 1987]
- 67000 Da (calculation from heme content); Nitrosomonas europaea [Numata 1989]
- 71000 Da (1 * 71000 + 1 * 34000, subunit I shows anomalous behaviour on SDS-PAGE, Ferguson plot); Thermus thermophilus [Hon-nami 1984]
- 71600 Da (1 * 71600 + 1 * 34300, densitometric scan); Bacillus subtilis [Henning 1995]
- 79000 Da (SDS-PAGE, no mercaptoethanol); Pseudomonas sp. [Fukumori 1985]
- 82000 Da (1 * 38000, 1 * 57000, 1 * 82000); Pseudomonas aeruginosa [Fujiwara 1992]
- 83000 Da (calculation from heme content); Nitrosomonas europaea [Yamazaki 1985]
- 8480 Da (I, II, III, IV, Va, Vb, VIa, VIb, VIc, VIIa, VIIb, VIIc, VIII, 1 * 56993 + 1 * 26049 + 1 * 29918 + 1 * 17153 + 1 * 12436 + 1 * 10670 + 1 * 9419 + 1 * 10068 + 1 * 8480 + 1 * 5441 + 1 * 6244 + 1 * 6350 + 1 * 4962, heart, 13 subunits, nomenclature system of subunits according to Kadenbach et. al, BRENDA reference 396096 (PubMed-ID 6303162), and literature cited therein, other nomenclature systems, amino acid sequences); Bos taurus [Capaldi 1983, Kadenbach 1981, Azzi 1980, Brunori 1987b, Saraste 1990]
- 86000 Da (sedimentation analysis); Paracoccus denitrificans [Ludwig 1980]
- 8750 Da (I, II, III, IV, V, VI, VII, 1 * 35100 + 1 * 23100 + 1* 21300 + 1 * 17900 + 1 * 11600 + 1 * 8750 + 1 * 4600, possibly multiple subunits at position VII, SDS-PAGE); Squalus acanthias [Wilson 1980]
- 8800 Da (I, II, III, IV, V, VI, VII, 1 * 43600 + 1 * 20100 + 1* 18000 + 1 * 13700 + 1 * 8800 + 1 * 5600 + 1 * 3700, SDS-PAGE); Homo sapiens [Azzi 1980]
- 88000-90000 Da (gel filtration); Streptomyces viridochromogenes [Trubitsina 2015]
- 9000 Da (I, II, III, IV, V, VI, VII, 1 * 40000 + 1 * 29000 + 1 * 21000 + 1 * 18000 + 1 * 14000 + 1 * 12000 + 1 * 9000, proposed subunit composition, stoichiometry); Neurospora crassa [Wikström 1981]
- 92000 Da (SDS-PAGE, no mercaptoethanol); Erythrobacter longus [Fukumori 1987]
- 9419 Da (I, II, III, IV, Va, Vb, VIa, VIb, VIc, VIIa, VIIb, VIIc, VIII, 1 * 56993 + 1 * 26049 + 1 * 29918 + 1 * 17153 + 1 * 12436 + 1 * 10670 + 1 * 9419 + 1 * 10068 + 1 * 8480 + 1 * 5441 + 1 * 6244 + 1 * 6350 + 1 * 4962, heart, 13 subunits, nomenclature system of subunits according to Kadenbach et. al, BRENDA reference 396096 (PubMed-ID 6303162), and literature cited therein, other nomenclature systems, amino acid sequences); Bos taurus [Capaldi 1983, Kadenbach 1981, Azzi 1980, Brunori 1987b, Saraste 1990]
- 9500 Da (x * 30500 + x * 25500 + x * 12200 + x * 9500, SDS-PAGE); Rhodopseudomonas palustris [King 1976]

References:
[Maeshima 1987] Maeshima, M.; Hattori, T.; Asahi, T. Purification of complexes II and IV from plant mitochondria (1987), Methods Enzymol., 148, 491-501.
[Poole 1983] Poole, R.K. Bacterial cytochrome oxidases. A structurally and functionally diverse group of electron-transfer proteins (1983), Biochim. Biophys. Acta, 726, 205-243.
[Ludwig 1987] Ludwig, B. Cytochrome c oxidase in prokaryotes (1987), FEMS Microbiol. Rev., 46, 41-56.
[Capaldi 1983] Capaldi, R.A.; Malatesta, F.; Darley-Usmar, V.M. Structure of cytochrome c oxidase (1983), Biochim. Biophys. Acta, 726, 135-148.
[Kadenbach 1981] Kadenbach, B.; Merle, P. On the function of multiple subunits of cytochrome c oxidase from higher eukaryotes (1981), FEBS Lett., 135, 1-11.
[Wikström 1981] Wikström, M.; Krab, K.; Saraste, M. Proton-translocating cytochrome complexes (1981), Annu. Rev. Biochem., 50, 623-655.
[Azzi 1980] Azzi, A. Cytochrome c oxidase. Towards a clarification of its structure, interactions and mechanism (1980), Biochim. Biophys. Acta, 594, 231-252.
[Ludwig 1980] Ludwig, B. Heme aa3-type cytochrome c oxidases from bacteria (1980), Biochim. Biophys. Acta, 594, 177-189.
[Wikström 1979] Wikström, M.; Krab, K. Proton-pumping cytochrome c oxidase (1979), Biochim. Biophys. Acta, 549, 177-222.
[Nicholls 1974] Nicholls, P.; Chance, B. Cytochrome c oxidase (1974), Mol. Mech. Oxygen Activ. (Hayaishi, O., ed.) Academic Press, New York, , 479-534.
[Buse 1989] Buse, G.; Hensel, S.; Fee, J.A. Evidence for cytochrome oxidase subunit I and a cytochrome c subunit II fused protein in the cytochrome c1aa3 of Thermus thermophilus. How old is cytochrome oxidase? (1989), Eur. J. Biochem., 181, 261-268.
[Yamanaka 1988] Yamanaka, T.; Fukumori, Y. The nitrite oxidizing system of Nitrobacter winogradskyi (1988), FEMS Microbiol. Rev., 54, 259-270.
[Peschek 1988] Peschek, G.A.; Molitor, V.; Trnka, M.; Wastyn, M.; Erber, W. Characterization of cytochrome-c oxidase in isolated and purified plasma and thylakoid membranes from cyanobacteria (1988), Methods Enzymol., 167, 437-449.
[Peschek 1989] Peschek, G.A.; Wastyn, M.; Trnka, M.; Molitor, V.; Fry, I.V.; Packer, L. Characterization of the cytochrome c oxidase in isolated and purified plasma membranes from the cyanobacterium Anacystis nidulans (1989), Biochemistry, 28, 3057-3063.
[Numata 1989] Numata, M.; Yamazaki, T.; Fukumori, Y.; Yamanaka, T. Some properties of Nitrosomonas europaea cytochrome c oxidase (aa3-type) which lacks CuA (1989), J. Biochem., 105, 245-248.
[De Vrij 1989] De Vrij, W.; Heyne, R.I.; Konings, W.N. Characterization and application of a thermostable primary transport system: cytochrome c oxidase from Bacillus stearothermophilus (1989), Eur. J. Biochem., 178, 763-770.
[Fee 1986] Fee, J.A.; Kuila, D.; Mather, M.W.; Yoshida, T. Respiratory proteins from extremely thermophilic, aerobic bacteria (1986), Biochim. Biophys. Acta, 853, 153-185.
[Fukumori 1987] Fukumori, Y.; Watanabe, K.; Yamanaka, T. Cytochrome aa3 from the aerobic photoheterotroph Erythrobacter longus: purification, and enzymatic and molecular features (1987), J. Biochem., 102, 777-784.
[Brunori 1987b] Brunori, M.; Antonini, G.; Malatesta, F.; Sarti, P.; Wilson, M.T. Structure and function of cytochrome oxidase: a second look (1987), Adv. Inorg. Biochem., 7, 93-154.
[Artzabatov 1987] Artzabatov, V.; Muller, M.; Azzi, A. Isolation and partial characterization of the cytochrome c oxidase of Micrococcus luteus (lysodeikticus) (1987), Arch. Biochem. Biophys., 257, 476-480.
[De Vrij 1987] De Vrij, W.; Konings, W.N. Kinetic characterization of cytochrome c oxidase from Bacillus subtilis (1987), Eur. J. Biochem., 166, 581-587.
[De Vrij 1986] De Vrij, W.; Poolman, B.; Konings, W.N.; Azzi, A. Purification, enzymatic properties, and reconstitution of cytochrome-c oxidase from Bacillus subtilis (1986), Methods Enzymol., 126, 159-173.
[Azzi 1986] Azzi, A.; Gennis, R.B. Purification of the aa3-type cytochrome-c oxidase from Rhodopseudomonas sphaeroides (1986), Methods Enzymol., 126, 138-145.
[Kadenbach 1986] Kadenbach, B.; Stroh, A.; Ungibauer, M.; Kuhn-Nentwig, L.; Buge, U.; Jarausch, J. Isozymes of cytochrome-c oxidase: characterization and isolation from different tissues (1986), Methods Enzymol., 126, 32-45.
[Yamazaki 1985] Yamazaki, T.; Fukumori, Y.; Yamanaka, T. Cytochrome a1 of Nitrosomonas europaea resemble aa3-type cytochrome c oxidase in many respects (1985), Biochim. Biophys. Acta, 810, 174-183.
[Bisson 1985] Bisson, R.; Schiavo, G.; Papini, E. Cytochrome c oxidase from the slime mold Dictyostelium discoideum: purification and characterization (1985), Biochemistry, 24, 7845-7852.
[Fukumori 1985] Fukumori, Y.; Nakayama, K.; Yamanaka, T. Cytochrome c oxidase of Pseudomonas AM 1: purification, and molecular and enzymatic properties (1985), J. Biochem., 98, 493-499.
[Baines 1984] Baines, B.; Hubbard, J.A.M.; Poole, R.K. Purification and partial characterization of two cytochrome oxidases (caa3 and o) from the thermophilic bacterium PS3 (1984), Biochim. Biophys. Acta, 766, 438-445.
[Kitada 1984] Kitada, M.; Krulwich, T.A. Purification and characterization of the cytochrome oxidase from alkalophilic Bacillus firmus RAB (1984), J. Bacteriol., 158, 963-966.
[Hon-nami 1984] Hon-nami, K.; Oshima, T. Purification and characterization of cytochrome c oxidase from Thermus thermophilus HB8 (1984), Biochemistry, 23, 454-460.
[De Vrij 1983] De Vrij, W.; Azzi, A.; Konings, W.N. Structural and functional properties of cytochrome c oxidase from Bacillus subtilis W23 (1983), Eur. J. Biochem., 131, 97-103.
[Sone 1982] Sone, N.; Yanagita, Y. A cytochrome aa3-type terminal oxidase of a thermophilic bacterium. Purification, properties and proton pumping (1982), Biochim. Biophys. Acta, 682, 216-226.
[Gennis 1982] Gennis, R.B.; Casey, R.P.; Azzi, A.; Ludwig, B. Purification and characterization of the cytochrome c oxidase from Rhodopseudomonas sphaeroides (1982), Eur. J. Biochem., 125, 189-195.
[Yamanaka 1981] Yamanaka, T.; Kamita, Y.; Fukumori, Y. Molecular and enzymatic properties of cytochrome aa3-type terminal oxidase derived from Nitrobacter agilis (1981), J. Biochem., 89, 265-273.
[Yamanaka 1980] Yamanaka, T.; Fujii, K. Cytochrome a-type terminal oxidase derived from Thiobacillus novellus. Molecular and enzymatic properties (1980), Biochim. Biophys. Acta, 591, 53-62.
[Wilson 1980] Wilson, M.T.; Lalla-Maharajh, W.; Darley-Usmar, V.; Bonaventura, J.; Bonaventura, C.; Brunori, M. Structural and functional properties of cytochrome c oxidases isolated from sharks (1980), J. Biol. Chem., 255, 2722-2728.
[Fee 1980] Fee, J.A.; Choc, M.G.; Findling, K.L.; Lorence, R.; Yoshida, T. Properties of a copper-containing cytochrome c1aa3 complex: a terminal oxidase of the extreme thermophile Thermus thermophilus HB8 (1980), Proc. Natl. Acad. Sci. USA, 77, 147-151.
[Hon-nami 1980] Hon-nami, K.; Oshima, T. Cytochrome oxidase from an extreme thermophile. Thermus thermophilus HB8 (1980), Biochem. Biophys. Res. Commun., 92, 1023-1029.
[Maeshima 1978] Maeshima, M.; Asahi, T. Purification and characterization of sweet potato cytochrome c oxidase (1978), Arch. Biochem. Biophys., 187, 423-430.
[King 1976] King, M.T.; Drews, G. Isolation and partial characterization of the cytochrome oxidase from Rhodopseudomonas palustris (1976), Eur. J. Biochem., 68, 5-12.
[Mason 1973] Mason, T.L.; Poyton, R.O.; Wharton, D.C.; Schatz, G. Cytochrome c oxidase from bakers yeast. I. Isolation and properties (1973), J. Biol. Chem., 248, 1346-1354.
[Saraste 1990] Saraste, M. Structural features of cytochrome oxidase (1990), Q. Rev. Biophys., 23, 331-366.
[Heinz 1994] Heinz, G.; Dose, K.; Nawroth, T. Purification of a cytochrome aa3 terminal oxidase from protoplast membrane vesicles of Micrococcus luteus (1994), FEMS Microbiol. Lett., 124, 173-178.
[Henning 1995] Henning, W.; Vo, L.; Albanese, J.; Hill, B.C. High-yield purification of cytochrome aa3 and cytochrome caa3 oxidases from Bacillus subtilis plasma membranes (1995), Biochem. J., 309, 279-283.
[Tamegai 1994] Tamegai, H.; Fukumori, Y. Purification, and some molecular and enzymic features of a novel ccb-type cytochrome c oxidase from a microaerobic denitrifier, Magnetospirillum magnetotacticum (1994), FEBS Lett., 347, 22-26.
[Tsukita 1999] Tsukita, S.; Koyanagi, S.; Nagata, K.; Koizuka, H.; Akashi, H.; Shimoyama, T.; Tamura, T.; Sone, N. Characterization of a cb-type cytochrome c oxidase from Helicobacter pylori (1999), J. Biochem., 125, 194-201.
[Urbani 2001] Urbani, A.; Gemeinhardt, S.; Warne, A.; Saraste, M. Properties of the detergent solubilised cytochrome c oxidase (cytochrome cbb(3)) purified from Pseudomonas stutzeri (2001), FEBS Lett., 508, 29-35.
[Strom 2004] Strom, E.V.; Dinarieva, T.Y.; Netrusov, A.I. The cytochrome cbo from the obligate methylotroph Methylobacillus flagellatus KT is a cytochrome c oxidase (2004), Microbiology, 73, 124-128.
[Fujiwara 1992] Fujiwara, T.; Fukumori, Y. A novel terminal oxidase, cytochrome baa3 purified from aerobically grown Pseudomonas aeruginosa: it shows a clear difference between resting state and pulsed state (1992), J. Biochem., 112, 290 - 298.
[Rodriguez-Roldan 2006] Rodriguez-Roldan, V.; Garcia-Heredia, J.M.; Navarro, J.A.; Hervas, M.; De la Cerda, B.; Molina-Heredia, F.P.; De la Rosa, M.A. A comparative kinetic analysis of the reactivity of plant, horse, and human respiratory cytochrome c towards cytochrome c oxidase (2006), Biochem. Biophys. Res. Commun., 346, 1108-1113.
[Pei 2007] Pei, D.S.; Sun, Y.H.; Chen, S.P.; Wang, Y.P.; Zhu, Z.Y. Cloning and characterization of cytochrome c oxidase subunit I (COXI) in Gobiocypris rarus (2007), DNA Seq., 18, 1-8.
[Jones 2008] Jones, F.S.; Jing, J.; Stonehouse, A.H.; Stevens, A.; Edelman, G.M. Caffeine stimulates cytochrome oxidase expression and activity in the striatum in a sexually dimorphic manner (2008), Mol. Pharmacol., 74, 673-684.
[Kabashima 2010] Kabashima, Y.; Ueda, N.; Sone, N.; Sakamoto, J. Mutation analysis of the interaction of B-type cytochrome c oxidase with its natural substrate cytochrome c-551 (2010), J. Biosci. Bioeng., 109, 325-330.
[Trubitsina 2015] Trubitsina, L.I.; Tishchenko, S.V.; Gabdulkhakov, A.G.; Lisov, A.V.; Zakharova, M.V.; Leontievsky, A.A. Structural and functional characterization of two-domain laccase from Streptomyces viridochromogenes (2015), Biochimie, 112, 151-159 .
[Xie 2014] Xie, H.; Buschmann, S.; Langer, J.D.; Ludwig, B.; Michel, H. Biochemical and biophysical characterization of the two isoforms of cbb3-type cytochrome c oxidase from Pseudomonas stutzeri (2014), J. Bacteriol., 196, 472-482 .
[Shinzawa-Itoh 2019] Shinzawa-Itoh, K.; Sugimura, T.; Misaki, T.; Tadehara, Y.; Yamamoto, S.; Hanada, M.; Yano, N.; Nakagawa, T.; Uene, S.; Yamada, T.; Aoyama, H.; Yamashita, E.; Tsukihara, T.; Yoshikawa, S.; Muramoto, K. Monomeric structure of an active form of bovine cytochrome c oxidase (2019), Proc. Natl. Acad. Sci. USA, 116, 19945-19951 .